Reaction: H(+) + methanol + Peptide diphthine = Peptide diphthine methyl ester + H2O
Mass and charge balanced.

The same reaction in each source database:
- KEGG: Peptide diphthine methyl ester + H2O <=> Peptide diphthine + Methanol

Names: diphthine methyl ester acylhydrolase; methylated diphthine methylhydrolase
EC numbers: 3.1.1.97 (methylated diphthine methylhydrolase)
Source identifiers: KEGG R11166
MetaNetX MNXR114465
